AT4G22212
Organism: Arabidopsis thaliana

Receptors in cell-cell communication lists:
- NTL9 (Protein NTM1-like 9): listed by PlantPhoneDB; from IntAct